MNXR137545: mycolic-acid-conglomeration-flux

Reaction: Mycolate compounds (all) (MNXM1934) = cis-cyclopropane-keto-meroacid-1-mycolate (MNXM8433)
Not balanced or not checked.

The same reaction in each source database:
- ModelSEED rxn13504 (mycolic-acid-conglomeration-flux; MYCFLUX7): cis-cyclopropane-keto-meroacid-1-mycolate = mycolate compounds (all)
